7-nitro-1H-indole-2-carboxylic acid (4-(1-(guanidinohydrazone)ethyl)phenyl)amide
organism not stated, Comparative Toxicogenomics Database, MeSH C545735

7-nitro-1H-indole-2-carboxylic acid (4-(1-(guanidinohydrazone)ethyl)phenyl)amide results in decreased activity of protein:
- CHEK2 (PMID 21186793)

Effects on cell and tissue processes:
- 7-nitro-1H-indole-2-carboxylic acid (4-(1-(guanidinohydrazone)ethyl)phenyl)amide results in decreased cell population proliferation (PMID 21186793)
